Compound: 1-(5-Fluoropentyl)-1H-indole-3-carboxylic acid 8-quinolinyl ester
KEGG compound C22718
Also called: Quinolin-8-yl 1-(5-fluoropentyl)-1H-indole-3-carboxylate; 5F-PB-22

Properties
  Formula: C23H21FN2O2
  Exact mass: 376.1587
  Mol weight: 376.42

Classification
  Narcotics and psychotropics in Japan [br08308.html] > Narcotics by Cabinet Order Article 1 (163 substances)

Cross-references
  CAS: 1400742-41-7
  PubChem: 497620073
